Biotin biosynthesis in Bacteroides fragilis (strain ATCC 25285 / DSM 2151 / CCUG 4856 / JCM 11019 / LMG 10263 / NCTC 9343 / Onslow / VPI 2553 / EN-2)

Class: Cofactor biosynthesis

Sub-pathway: 7,8-diaminononanoate from 8-amino-7-oxononanoate (SAM route)
Step 1 of 1: Biotin biosynthesis bifunctional protein BioAB, gene bioB (BF1617), UniProt Q5LEY1, EC 2.8.1.6, 2.6.1.62
  (4R,5S)-dethiobiotin + (sulfur carrier)-SH + 2 reduced [2Fe-2S]-[ferredoxin] + 2 S-adenosyl-L-methionine = (sulfur carrier)-H + biotin + 2 5'-deoxyadenosine + 2 L-methionine + 2 oxidized [2Fe-2S]-[ferredoxin] [RHEA:22060]
  (8S)-8-amino-7-oxononanoate + S-adenosyl-L-methionine = S-adenosyl-4-methylsulfanyl-2-oxobutanoate + (7R,8S)-7,8-diammoniononanoate [RHEA:16861]
  Cofactors: [4Fe-4S] cluster, [2Fe-2S] cluster, pyridoxal 5'-phosphate
  Function: Catalyzes two activities which are involved in the biotine biosynthesis: the conversion of dethiobiotin (DTB) to biotin by the insertion of a sulfur atom into dethiobiotin via a radical-based mechanism, and the transfer of the alpha-amino group from S-adenosyl-L-methionine (SAM) to 7-keto-8-aminopelargonic acid (KAPA) to form 7,8-diaminopelargonic acid (DAPA).

Sub-pathway: biotin from 7,8-diaminononanoate
Step 2 of 2: Biotin biosynthesis bifunctional protein BioAB, gene bioB (BF1617), UniProt Q5LEY1, EC 2.8.1.6, 2.6.1.62
  (4R,5S)-dethiobiotin + (sulfur carrier)-SH + 2 reduced [2Fe-2S]-[ferredoxin] + 2 S-adenosyl-L-methionine = (sulfur carrier)-H + biotin + 2 5'-deoxyadenosine + 2 L-methionine + 2 oxidized [2Fe-2S]-[ferredoxin] [RHEA:22060]
  (8S)-8-amino-7-oxononanoate + S-adenosyl-L-methionine = S-adenosyl-4-methylsulfanyl-2-oxobutanoate + (7R,8S)-7,8-diammoniononanoate [RHEA:16861]
  Cofactors: [4Fe-4S] cluster, [2Fe-2S] cluster, pyridoxal 5'-phosphate
